A KEGG ortholog group

This ortholog is motility quorum-sensing regulator / GCU-specific mRNA interferase toxin.
KEGG ortholog K13651
Symbol: mqsR

## Genes in model organisms
- Escherichia coli K-12 MG1655: mqsR
